Relations between molecules in a Homo sapiens pathway from PANTHER.
These relations were computed from reaction records, so a cited paper may support only one of the underlying steps.

adrenaline affects ADRB3, GNAL, GNB1, GNB2, GNB3, GNB4, GNB5, GNG10, GNG12, GNG2, GNG3, GNG4, GNG5, GNG7, GNG8, GNGT2.
GTP(4-) affects ADCY2, ADCY7.
Each of ADCY1, ADCY2, ADCY4, ADCY5, ADCY6, ADCY7, ADCY8, ADCY9 changes the state of PRKACA, PRKACB, PRKACG [PMID 1677768, 2001286, 2114169, 3104109, 6328915, 7589461 and 20 more]; PRKAR1A, PRKAR1B, PRKAR2A, PRKAR2B [PMID 1677768, 2001286, 2114169, 3104109, 6328915, 7589461 and 23 more].
ADCY3 changes the state of PRKACA, PRKACB, PRKACG [PMID 1677768, 2001286, 2114169, 3104109, 6328915, 7589461 and 21 more]; PRKAR1A, PRKAR1B, PRKAR2A, PRKAR2B [PMID 1677768, 2001286, 2114169, 3104109, 6328915, 7589461 and 24 more].
GNAL changes the state of ADCY2, ADCY7 [PMID 1319997, 10578131].
Each of GNB1, GNB2, GNB3, GNB4, GNB5, GNG10, GNG12, GNG2, GNG3, GNG4, GNG5, GNG7, GNG8, GNGT2 changes the state of ADCY2, ADCY7.
ATP(4-) is consumed under control of ADCY1, ADCY4, ADCY5, ADCY6, ADCY7, ADCY9 [PMID 1427768, 1677768, 2001286, 2114169, 3104109, 6328915 and 32 more]; ADCY2, ADCY8 [PMID 1677768, 2001286, 2114169, 3104109, 6328915, 7589461 and 19 more]; ADCY3 [PMID 1427768, 1677768, 2001286, 2114169, 3104109, 6328915 and 33 more].
ATP(4-) is used to produce 3',5'-cyclic AMP.
Each of ADCY1, ADCY2, ADCY3, ADCY4, ADCY6, ADCY7, ADCY8, ADCY9 controls production of 3',5'-cyclic AMP [PMID 7814360, 12834807, 14734786].
ADCY5 controls production of 3',5'-cyclic AMP [PMID 7814360, 12834807, 14734786, 15521361].
Found in complexes with one another: ADRB3, GNAL.
Found in complexes with one another: ADRB3, GNB1.
Found in complexes with one another: ADRB3, GNB2.
Found in complexes with one another: ADRB3, GNB3.
Found in complexes with one another: ADRB3, GNB4.
Found in complexes with one another: ADRB3, GNB5.
Found in complexes with one another: ADRB3, GNG10.
Found in complexes with one another: ADRB3, GNG12.
Found in complexes with one another: ADRB3, GNG2.
Found in complexes with one another: ADRB3, GNG3.
Found in complexes with one another: ADRB3, GNG4.
Found in complexes with one another: ADRB3, GNG5.
Found in complexes with one another: ADRB3, GNG7.
Found in complexes with one another: ADRB3, GNG8.
Found in complexes with one another: ADRB3, GNGT2.

Genes (32): ADCY1, ADCY2, ADCY3, ADCY4, ADCY5, ADCY6, ADCY7, ADCY8, ADCY9, ADRB3, GNAL, GNB1, GNB2, GNB3, GNB4, GNB5, GNG10, GNG12, GNG2, GNG3, GNG4, GNG5, GNG7, GNG8, GNGT2, PRKACA, PRKACB, PRKACG, PRKAR1A, PRKAR1B, PRKAR2A, PRKAR2B
Small molecules (4): 3',5'-cyclic AMP; ATP(4-); GTP(4-); adrenaline

Pathway: Beta3 adrenergic receptor signaling pathway